Organism: Shewanella halifaxensis (strain HAW-EB4)

Sub-pathway: CO(2) and NH(3) from urea (urease route)
Step 1 of 1: Urease subunit gamma, gene ureA (Shal_3465), UniProt B0TT69, EC 3.5.1.5
  urea + 2 H2O + H(+) = hydrogencarbonate + 2 NH4(+) [RHEA:20557]
  Location: Cytoplasm
  Evidence for the pathway: by sequence model
Step 1 of 1: Urease subunit beta, gene ureB (Shal_3466), UniProt B0TT70, EC 3.5.1.5
  urea + 2 H2O + H(+) = hydrogencarbonate + 2 NH4(+) [RHEA:20557]
  Location: Cytoplasm
  Evidence for the pathway: by sequence model
Step 1 of 1: Urease subunit alpha, gene ureC (Shal_3467), UniProt B0TT71, EC 3.5.1.5
  urea + 2 H2O + H(+) = hydrogencarbonate + 2 NH4(+) [RHEA:20557]
  Cofactors: Ni cation
  Location: Cytoplasm
  Evidence for the pathway: by sequence model

Pathway: urea degradation (nitrogen metabolism) in Shewanella halifaxensis (strain HAW-EB4).
